MNXR116193: reaction in the MetaNetX namespace

Reaction: nitrite (MNXM107) + NAD(P) (MNXM137) + 1,2-dinitroglycerol (MNXM731730) = nitroglycerin (MNXM12469) + NAD(P)H (MNXM162231)
Not balanced or not checked.
Compounds:
- nitrite (MNXM107; chebi:16301), NO2, charge -1, SMILES O=N[O-]
- NAD(P) (MNXM137; metacycM:NAD-P-OR-NOP), C21H25N7O14P2*, charge -1, SMILES [*]O[C@@H]1[C@H](O)[C@@H](COP(=O)([O-])OP(=O)([O-])OC[C@H]2O[C@@H]([N+]3=CC=CC(C(N)=O)=C3)[C@H](O)[C@@H]2O)O[C@H]1N1C=NC2=C(N)N=CN=C21
- 1,2-dinitroglycerol (MNXM731730; metacycM:CPD-144), C3H6N2O7, charge 0, SMILES O=[N+]([O-])OC[C@H](CO)O[N+](=O)[O-]
- nitroglycerin (MNXM12469; chebi:28787), C3H5N3O9, charge 0, SMILES O=[N+]([O-])OCC(CO[N+](=O)[O-])O[N+](=O)[O-]
- NAD(P)H (MNXM162231; metacycM:NADH-P-OR-NOP), C21H26N7O14P2*, charge -2, SMILES [*]O[C@@H]1[C@H](O)[C@@H](COP(=O)([O-])OP(=O)([O-])OC[C@H]2O[C@@H](N3C=CCC(C(N)=O)=C3)[C@H](O)[C@@H]2O)O[C@H]1N1C=NC2=C1N=CN=C2N
EC numbers: 1.7.1

The same reaction in each source database:
- MetaCyc R203-RXN: nitroglycerin + NAD(P)H => nitrite + 1,2-dinitroglycerol + NAD(P)+
- ModelSEED rxn45631: H+ + Nitroglycerin + NADH-P-OR-NOP = Nitrite + 1,2,3-propanetriol 1,2-dinitrate + NAD-P-OR-NOP
